Metabolic reprogramming strategy diagram of S
Molecular strategies of Salmonella Typhimurium: from host cell invasion and metabolic hijacking to immune evasion. Meihong Fu, et al. Front Cell Infect Microbiol. 2026 Mar 27;16(NA). PMC13066144, F4

Metabolic reprogramming strategy diagram of S. Typhimurium. S. Typhimurium can utilize multiple metabolic pathways to provide a favorable environment for its survival in host cells

Possible Homo sapiens genes, matched automatically to the figure's text: PHB2, PINK1, PRKN, RAC1, CDC42, HK2, IL1B
